Curated chemical-gene interactions, Comparative Toxicogenomics Database (part 1 of 3)
Organism: Mus musculus

The compound results in increased expression of mRNA:
- Abca1, Nr1h3, Ppara, Ppard (PMID 19201410)
- Cpt1b, Dgat1, Dgat2, Slc27a1 (PMID 20723549)
- Adipoq, Fabp4 (PMID 12927809)
- Apc2, Eif5a (PMID 21347706)
- Cyp2b10, Cyp2c55 (PMID 28541575)
- Nr4a1, Nr4a3 (PMID 17785466)
- Cd36 (PMID 17143554)
- Cebpa (PMID 28242381)
- Cyp7a1 (PMID 22593575)
- Dio2 (PMID 19036883)
- Fgf21 (PMID 21720023)
- Lipc (PMID 20503262)
- Pparg (PMID 11991651)
- Retn (PMID 27918843)
- Retsat (PMID 19139408)
- Rorc (PMID 9543393)
- Scnn1g (PMID 16007095)
- Vldlr (PMID 19706614)

The compound results in decreased expression of mRNA:
- Bace1, Nos2, Ptgs2 (PMID 15817521)
- Hmgcr, Scarb1 (PMID 20503262)
- Ccnd1 (PMID 17077279)
- Tgfb1 (PMID 16611854)
- Tnf (PMID 27918843)
- Tpi1 (PMID 20723549)

The compound results in increased expression of protein:
- Il10, Il6 (PMID 27918843)
- Ldlr, Pcsk9 (PMID 22593575)
- Abca1 (PMID 19201410)
- Adipoq (PMID 18513333)
- Retsat (PMID 19139408)

The compound results in decreased expression of protein:
- Adipoq (PMID 27918843)
- App (PMID 16407166)
- Bace1 (PMID 15817521)
- Ccnd1 (PMID 17077279)

The compound affects the activity of protein:
- Cyba, Nox1, Sod2 (PMID 21962020)

The compound affects the expression of mRNA:
- Il1b (PMID 28138970)
- Pparg (PMID 19048458)

The compound affects the expression of:
- Nos2, Pparg (PMID 21962020)

The compound results in increased secretion of protein:
- Retn, Tnfrsf1b (PMID 27918843)

The compound results in increased activity of protein:
- Dio2 (PMID 19036883)

The compound results in decreased activity of protein:
- Dio3 (PMID 19036883)

The compound affects the expression of protein:
- Ins1 (PMID 14532171)

The compound results in decreased secretion of protein:
- Ins1 (PMID 19208898)

Interactions in context:
- [N-nitroso-tris-chloroethylurea co-treated with the compound] results in decreased expression of ABAT mRNA (PMID 27935865)
- [N-nitroso-tris-chloroethylurea co-treated with the compound] results in decreased expression of ABCA4 mRNA (PMID 27935865)
- [N-nitroso-tris-chloroethylurea co-treated with the compound] results in decreased expression of ABCA6 mRNA (PMID 27935865)
- [N-nitroso-tris-chloroethylurea co-treated with the compound] results in decreased expression of ABCA8A mRNA (PMID 27935865)
- [N-nitroso-tris-chloroethylurea co-treated with the compound] results in decreased expression of ABCA8B mRNA (PMID 27935865)
- [N-nitroso-tris-chloroethylurea co-treated with the compound] results in decreased expression of ABCC9 mRNA (PMID 27935865)
- [N-nitroso-tris-chloroethylurea co-treated with the compound] results in decreased expression of ABI3BP mRNA (PMID 27935865)
- [N-nitroso-tris-chloroethylurea co-treated with the compound] results in decreased expression of ABLIM2 mRNA (PMID 27935865)
- [N-nitroso-tris-chloroethylurea co-treated with the compound] results in decreased expression of ABRA mRNA (PMID 27935865)
- [N-nitroso-tris-chloroethylurea co-treated with the compound] results in increased expression of ACOD1 mRNA (PMID 27935865)
- [N-nitroso-tris-chloroethylurea co-treated with the compound] results in decreased expression of ACTA1 mRNA (PMID 27935865)
- the compound inhibits the reaction [Carbon Tetrachloride results in increased expression of ACTA2 protein] (PMID 15052691)
- the compound inhibits the reaction [[Choline deficiency co-treated with Methionine deficiency] results in increased expression of ACTA2 mRNA] (PMID 18513333)
- [N-nitroso-tris-chloroethylurea co-treated with the compound] results in decreased expression of ACTC1 mRNA (PMID 27935865)
- [N-nitroso-tris-chloroethylurea co-treated with the compound] results in decreased expression of ACTG2 mRNA (PMID 27935865)
- [N-nitroso-tris-chloroethylurea co-treated with the compound] results in decreased expression of ACTN2 mRNA (PMID 27935865)
- [N-nitroso-tris-chloroethylurea co-treated with the compound] results in decreased expression of ADAM23 mRNA (PMID 27935865)
- [N-nitroso-tris-chloroethylurea co-treated with the compound] results in decreased expression of ADAM5 mRNA (PMID 27935865)
- [N-nitroso-tris-chloroethylurea co-treated with the compound] results in decreased expression of ADCY5 mRNA (PMID 27935865)
- [N-nitroso-tris-chloroethylurea co-treated with the compound] results in decreased expression of ADCYAP1R1 mRNA (PMID 27935865)
- [N-nitroso-tris-chloroethylurea co-treated with the compound] results in decreased expression of ADHFE1 mRNA (PMID 27935865)
- 2-chloro-5-nitrobenzanilide inhibits the reaction [the compound results in increased expression of ADIPOQ mRNA] (PMID 19048458)
- [N-nitroso-tris-chloroethylurea co-treated with the compound] results in decreased expression of ADIPOQ mRNA (PMID 27935865)
- the compound promotes the reaction [Palmitates results in increased secretion of ADIPOQ protein] (PMID 18303122)
- PPARG protein affects the reaction [the compound results in increased expression of ADIPOQ mRNA] (PMID 12927809)
- [Sodium Glutamate co-treated with the compound] results in increased expression of ADIPOQ protein (PMID 27918843)
- [N-nitroso-tris-chloroethylurea co-treated with the compound] results in decreased expression of ADORA1 mRNA (PMID 27935865)
- [N-nitroso-tris-chloroethylurea co-treated with the compound] results in decreased expression of AGBL1 mRNA (PMID 27935865)
- [N-nitroso-tris-chloroethylurea co-treated with the compound] results in decreased expression of AGTR1A mRNA (PMID 27935865)
- [ANGPT2 protein binds to and results in increased activity of AGTR2 protein] promotes the reaction [the compound binds to and results in increased activity of PPARG protein] (PMID 15992368)
- [N-nitroso-tris-chloroethylurea co-treated with the compound] results in decreased expression of AGTR2 mRNA (PMID 27935865)
- [N-nitroso-tris-chloroethylurea co-treated with the compound] results in decreased expression of AIFM3 mRNA (PMID 27935865)
- [N-nitroso-tris-chloroethylurea co-treated with the compound] results in decreased expression of ALPK3 mRNA (PMID 27935865)
- [N-nitroso-tris-chloroethylurea co-treated with the compound] results in decreased expression of AMIGO2 mRNA (PMID 27935865)
- [N-nitroso-tris-chloroethylurea co-treated with the compound] results in decreased expression of AMPD1 mRNA (PMID 27935865)
- [N-nitroso-tris-chloroethylurea co-treated with the compound] results in decreased expression of ANK1 mRNA (PMID 27935865)
- [N-nitroso-tris-chloroethylurea co-treated with the compound] results in decreased expression of ANKRD63 mRNA (PMID 27935865)
- [N-nitroso-tris-chloroethylurea co-treated with the compound] results in decreased expression of ANO5 mRNA (PMID 27935865)
- [N-nitroso-tris-chloroethylurea co-treated with the compound] results in decreased expression of AOC3 mRNA (PMID 27935865)
- [N-nitroso-tris-chloroethylurea co-treated with the compound] results in increased expression of APOC2 mRNA (PMID 27935865)
- [N-nitroso-tris-chloroethylurea co-treated with the compound] results in decreased expression of APOL6 mRNA (PMID 27935865)
- [N-nitroso-tris-chloroethylurea co-treated with the compound] results in decreased expression of AQP7 mRNA (PMID 27935865)
- [N-nitroso-tris-chloroethylurea co-treated with the compound] results in decreased expression of AR mRNA (PMID 27935865)
- [N-nitroso-tris-chloroethylurea co-treated with the compound] results in increased expression of AREG mRNA (PMID 27935865)
- [N-nitroso-tris-chloroethylurea co-treated with the compound] results in decreased expression of ARMCX2 mRNA (PMID 27935865)
- [N-nitroso-tris-chloroethylurea co-treated with the compound] results in decreased expression of ART1 mRNA (PMID 27935865)
- [N-nitroso-tris-chloroethylurea co-treated with the compound] results in decreased expression of ART2A mRNA (PMID 27935865)
- [N-nitroso-tris-chloroethylurea co-treated with the compound] results in decreased expression of ASB10 mRNA (PMID 27935865)
- [N-nitroso-tris-chloroethylurea co-treated with the compound] results in decreased expression of ASB14 mRNA (PMID 27935865)
- [N-nitroso-tris-chloroethylurea co-treated with the compound] results in decreased expression of ASB5 mRNA (PMID 27935865)
- [N-nitroso-tris-chloroethylurea co-treated with the compound] results in decreased expression of ATP1A2 mRNA (PMID 27935865)
- [N-nitroso-tris-chloroethylurea co-treated with the compound] results in decreased expression of ATP2A1 mRNA (PMID 27935865)
- [N-nitroso-tris-chloroethylurea co-treated with the compound] results in decreased expression of AVPR1A mRNA (PMID 27935865)
- [N-nitroso-tris-chloroethylurea co-treated with the compound] results in decreased expression of B4GALNT2 mRNA (PMID 27935865)
- [N-nitroso-tris-chloroethylurea co-treated with the compound] results in increased expression of B4GALNT3 mRNA (PMID 27935865)
- [N-nitroso-tris-chloroethylurea co-treated with the compound] results in decreased expression of BCHE mRNA (PMID 27935865)
- the compound inhibits the reaction [[Cadmium Chloride results in increased abundance of Cadmium] which results in decreased expression of BDNF protein] (PMID 32735850)
- [N-nitroso-tris-chloroethylurea co-treated with the compound] results in decreased expression of BEND5 mRNA (PMID 27935865)
- the compound inhibits the reaction [[Ascorbic Acid co-treated with beta-glycerophosphoric acid co-treated with Dexamethasone co-treated with INS protein] results in increased expression of BGLAP mRNA] (PMID 32473317)
- [N-nitroso-tris-chloroethylurea co-treated with the compound] results in decreased expression of BHLHA15 mRNA (PMID 27935865)
- [N-nitroso-tris-chloroethylurea co-treated with the compound] results in increased expression of BPIFA5 mRNA (PMID 27935865)
- [N-nitroso-tris-chloroethylurea co-treated with the compound] results in decreased expression of BPIFB1 mRNA (PMID 27935865)
- [N-nitroso-tris-chloroethylurea co-treated with the compound] results in decreased expression of BTN2A2 mRNA (PMID 27935865)
- [N-nitroso-tris-chloroethylurea co-treated with the compound] results in decreased expression of C1QTNF7 mRNA (PMID 27935865)
- [N-nitroso-tris-chloroethylurea co-treated with the compound] results in decreased expression of C4A mRNA (PMID 27935865)
- [N-nitroso-tris-chloroethylurea co-treated with the compound] results in increased expression of C5AR1 mRNA (PMID 27935865)
- [N-nitroso-tris-chloroethylurea co-treated with the compound] results in decreased expression of CABCOCO1 mRNA (PMID 27935865)
- [N-nitroso-tris-chloroethylurea co-treated with the compound] results in decreased expression of CACNA1C mRNA (PMID 27935865)
- [N-nitroso-tris-chloroethylurea co-treated with the compound] results in decreased expression of CACNA1S mRNA (PMID 27935865)
- [N-nitroso-tris-chloroethylurea co-treated with the compound] results in decreased expression of CACNA2D3 mRNA (PMID 27935865)
- [N-nitroso-tris-chloroethylurea co-treated with the compound] results in decreased expression of CADM2 mRNA (PMID 27935865)
- [N-nitroso-tris-chloroethylurea co-treated with the compound] results in decreased expression of CALHM5 mRNA (PMID 27935865)
- [N-nitroso-tris-chloroethylurea co-treated with the compound] results in decreased expression of CAR3 mRNA (PMID 27935865)
- the compound inhibits the reaction [Galactose results in increased activity of CASP3 protein] (PMID 23795773)
- [N-nitroso-tris-chloroethylurea co-treated with the compound] results in decreased expression of CASQ1 mRNA (PMID 27935865)
- the compound inhibits the reaction [[Cadmium Chloride results in increased abundance of Cadmium] which results in decreased activity of CAT protein] (PMID 32735850)
- [N-nitroso-tris-chloroethylurea co-treated with the compound] results in decreased expression of CAV3 mRNA (PMID 27935865)
- [N-nitroso-tris-chloroethylurea co-treated with the compound] results in decreased expression of CCDC159 mRNA (PMID 27935865)
- [N-nitroso-tris-chloroethylurea co-treated with the compound] results in decreased expression of CCDC85A mRNA (PMID 27935865)
- the compound inhibits the reaction [Toluene 2,4-Diisocyanate results in increased expression of CCL11 protein] (PMID 17015710)
- [N-nitroso-tris-chloroethylurea co-treated with the compound] results in increased expression of CCL2 mRNA (PMID 27935865)
- [N-nitroso-tris-chloroethylurea co-treated with the compound] results in increased expression of CCL3 mRNA (PMID 27935865)
- the compound inhibits the reaction [Toluene 2,4-Diisocyanate results in increased expression of CCL5 protein] (PMID 17015710)
- [N-nitroso-tris-chloroethylurea co-treated with the compound] results in increased expression of CCL7 mRNA (PMID 27935865)
- [N-nitroso-tris-chloroethylurea co-treated with the compound] results in decreased expression of CCNA1 mRNA (PMID 27935865)
- [N-nitroso-tris-chloroethylurea co-treated with the compound] results in decreased expression of CCNO mRNA (PMID 27935865)
- [N-nitroso-tris-chloroethylurea co-treated with the compound] results in decreased expression of CD209F mRNA (PMID 27935865)
- [the compound co-treated with Buthionine Sulfoximine] results in increased expression of CD36 mRNA (PMID 28263783)
- [N-nitroso-tris-chloroethylurea co-treated with the compound] results in decreased expression of CDC20B mRNA (PMID 27935865)
- [N-nitroso-tris-chloroethylurea co-treated with the compound] results in decreased expression of CDKL1 mRNA (PMID 27935865)
- [N-nitroso-tris-chloroethylurea co-treated with the compound] results in increased expression of CEMIP mRNA (PMID 27935865)
- [N-nitroso-tris-chloroethylurea co-treated with the compound] results in decreased expression of CES1C mRNA (PMID 27935865)
- [N-nitroso-tris-chloroethylurea co-treated with the compound] results in decreased expression of CFD mRNA (PMID 27935865)
- [N-nitroso-tris-chloroethylurea co-treated with the compound] results in increased expression of CHI3L1 mRNA (PMID 27935865)
- [N-nitroso-tris-chloroethylurea co-treated with the compound] results in decreased expression of CHP2 mRNA (PMID 27935865)
- [N-nitroso-tris-chloroethylurea co-treated with the compound] results in decreased expression of CHRM1 mRNA (PMID 27935865)
- [N-nitroso-tris-chloroethylurea co-treated with the compound] results in decreased expression of CHRM2 mRNA (PMID 27935865)
- [N-nitroso-tris-chloroethylurea co-treated with the compound] results in decreased expression of CHRNA1 mRNA (PMID 27935865)
- [N-nitroso-tris-chloroethylurea co-treated with the compound] results in decreased expression of CHRNE mRNA (PMID 27935865)
- [N-nitroso-tris-chloroethylurea co-treated with the compound] results in decreased expression of CIDEC mRNA (PMID 27935865)
- [N-nitroso-tris-chloroethylurea co-treated with the compound] results in decreased expression of CKM mRNA (PMID 27935865)
- [N-nitroso-tris-chloroethylurea co-treated with the compound] results in decreased expression of CKMT2 mRNA (PMID 27935865)
- [N-nitroso-tris-chloroethylurea co-treated with the compound] results in decreased expression of CLEC14A mRNA (PMID 27935865)
- [N-nitroso-tris-chloroethylurea co-treated with the compound] results in increased expression of CLEC4D mRNA (PMID 27935865)
- [N-nitroso-tris-chloroethylurea co-treated with the compound] results in increased expression of CLEC4E mRNA (PMID 27935865)
- [N-nitroso-tris-chloroethylurea co-treated with the compound] results in decreased expression of CLSTN3 mRNA (PMID 27935865)
- [N-nitroso-tris-chloroethylurea co-treated with the compound] results in decreased expression of CMYA5 mRNA (PMID 27935865)
- [N-nitroso-tris-chloroethylurea co-treated with the compound] results in increased expression of CNGA3 mRNA (PMID 27935865)
- [N-nitroso-tris-chloroethylurea co-treated with the compound] results in decreased expression of CNN1 mRNA (PMID 27935865)
- [N-nitroso-tris-chloroethylurea co-treated with the compound] results in decreased expression of CNRIP1 mRNA (PMID 27935865)
- [N-nitroso-tris-chloroethylurea co-treated with the compound] results in decreased expression of CNTD1 mRNA (PMID 27935865)
- [N-nitroso-tris-chloroethylurea co-treated with the compound] results in increased expression of COL6A5 mRNA (PMID 27935865)
- [N-nitroso-tris-chloroethylurea co-treated with the compound] results in decreased expression of CORO6 mRNA (PMID 27935865)
- [N-nitroso-tris-chloroethylurea co-treated with the compound] results in decreased expression of COX6A2 mRNA (PMID 27935865)
- [N-nitroso-tris-chloroethylurea co-treated with the compound] results in decreased expression of COX8B mRNA (PMID 27935865)
- [N-nitroso-tris-chloroethylurea co-treated with the compound] results in decreased expression of CPXM1 mRNA (PMID 27935865)
- [N-nitroso-tris-chloroethylurea co-treated with the compound] results in decreased expression of CPZ mRNA (PMID 27935865)
- the compound inhibits the reaction [[Cadmium Chloride results in increased abundance of Cadmium] which results in decreased expression of CREB1 protein] (PMID 32735850)
- [N-nitroso-tris-chloroethylurea co-treated with the compound] results in decreased expression of CRHR2 mRNA (PMID 27935865)
- [N-nitroso-tris-chloroethylurea co-treated with the compound] results in decreased expression of CRISPLD1 mRNA (PMID 27935865)
- [N-nitroso-tris-chloroethylurea co-treated with the compound] results in decreased expression of CRYM mRNA (PMID 27935865)
- [N-nitroso-tris-chloroethylurea co-treated with the compound] results in increased expression of CSN1S1 mRNA (PMID 27935865)
- [N-nitroso-tris-chloroethylurea co-treated with the compound] results in decreased expression of CSRP3 mRNA (PMID 27935865)
- [N-nitroso-tris-chloroethylurea co-treated with the compound] results in increased expression of CTLA4 mRNA (PMID 27935865)
- [N-nitroso-tris-chloroethylurea co-treated with the compound] results in decreased expression of CXCL12 mRNA (PMID 27935865)
- [N-nitroso-tris-chloroethylurea co-treated with the compound] results in decreased expression of CXCL15 mRNA (PMID 27935865)
- [N-nitroso-tris-chloroethylurea co-treated with the compound] results in increased expression of CXCL2 mRNA (PMID 27935865)
- [the compound co-treated with Buthionine Sulfoximine] results in increased expression of CXCL2 mRNA (PMID 28263783)
- [N-nitroso-tris-chloroethylurea co-treated with the compound] results in increased expression of CXCL3 mRNA (PMID 27935865)
- [N-nitroso-tris-chloroethylurea co-treated with the compound] results in increased expression of CXCL5 mRNA (PMID 27935865)
- [N-nitroso-tris-chloroethylurea co-treated with the compound] results in decreased expression of CXCR3 mRNA (PMID 27935865)
- [N-nitroso-tris-chloroethylurea co-treated with the compound] results in decreased expression of CYP2E1 mRNA (PMID 27935865)
- [N-nitroso-tris-chloroethylurea co-treated with the compound] results in decreased expression of CYP2G1 mRNA (PMID 27935865)
- [N-nitroso-tris-chloroethylurea co-treated with the compound] results in decreased expression of CYP4A12A mRNA (PMID 27935865)
- [N-nitroso-tris-chloroethylurea co-treated with the compound] results in decreased expression of CYP4F40 mRNA (PMID 27935865)
- the compound promotes the reaction [U 0126 results in increased expression of CYP7A1 mRNA] (PMID 22593575)
- U 0126 promotes the reaction [the compound results in increased expression of CYP7A1 mRNA] (PMID 22593575)
- [N-nitroso-tris-chloroethylurea co-treated with the compound] results in decreased expression of DCAF12L1 mRNA (PMID 27935865)
- [N-nitroso-tris-chloroethylurea co-treated with the compound] results in decreased expression of DCPP1 mRNA (PMID 27935865)
- [N-nitroso-tris-chloroethylurea co-treated with the compound] results in decreased expression of DCPP2 mRNA (PMID 27935865)
- [N-nitroso-tris-chloroethylurea co-treated with the compound] results in decreased expression of DCPP3 mRNA (PMID 27935865)
- the compound inhibits the reaction [[Cadmium Chloride results in increased abundance of Cadmium] which results in decreased expression of DCX protein] (PMID 32735850)
- [N-nitroso-tris-chloroethylurea co-treated with the compound] results in decreased expression of DDAH1 mRNA (PMID 27935865)
- [N-nitroso-tris-chloroethylurea co-treated with the compound] results in increased expression of DEFB3 mRNA (PMID 27935865)
- [N-nitroso-tris-chloroethylurea co-treated with the compound] results in decreased expression of DERL3 mRNA (PMID 27935865)
- [N-nitroso-tris-chloroethylurea co-treated with the compound] results in decreased expression of DES mRNA (PMID 27935865)
- [N-nitroso-tris-chloroethylurea co-treated with the compound] results in decreased expression of DEUP1 mRNA (PMID 27935865)
- [N-nitroso-tris-chloroethylurea co-treated with the compound] results in decreased expression of DHRS7C mRNA (PMID 27935865)
- [N-nitroso-tris-chloroethylurea co-treated with the compound] results in decreased expression of DMBT1 mRNA (PMID 27935865)
- [N-nitroso-tris-chloroethylurea co-treated with the compound] results in decreased expression of DNAH8 mRNA (PMID 27935865)
- [N-nitroso-tris-chloroethylurea co-treated with the compound] results in decreased expression of DNER mRNA (PMID 27935865)
- [N-nitroso-tris-chloroethylurea co-treated with the compound] results in increased expression of DNMT3AOS mRNA (PMID 27935865)
- [N-nitroso-tris-chloroethylurea co-treated with the compound] results in decreased expression of DPT mRNA (PMID 27935865)
- [N-nitroso-tris-chloroethylurea co-treated with the compound] results in decreased expression of DPY19L2 mRNA (PMID 27935865)
- [N-nitroso-tris-chloroethylurea co-treated with the compound] results in decreased expression of DRD1 mRNA (PMID 27935865)
- [N-nitroso-tris-chloroethylurea co-treated with the compound] results in decreased expression of DUSP26 mRNA (PMID 27935865)
- [N-nitroso-tris-chloroethylurea co-treated with the compound] results in decreased expression of EDDM3B mRNA (PMID 27935865)
- [N-nitroso-tris-chloroethylurea co-treated with the compound] results in decreased expression of EEF1A2 mRNA (PMID 27935865)
- [N-nitroso-tris-chloroethylurea co-treated with the compound] results in decreased expression of EGF mRNA (PMID 27935865)
- [N-nitroso-tris-chloroethylurea co-treated with the compound] results in decreased expression of EGFLAM mRNA (PMID 27935865)
- [N-nitroso-tris-chloroethylurea co-treated with the compound] results in decreased expression of ENO3 mRNA (PMID 27935865)
- [N-nitroso-tris-chloroethylurea co-treated with the compound] results in increased expression of EPGN mRNA (PMID 27935865)
- [N-nitroso-tris-chloroethylurea co-treated with the compound] results in decreased expression of EPHA3 mRNA (PMID 27935865)
- [N-nitroso-tris-chloroethylurea co-treated with the compound] results in decreased expression of EPHA5 mRNA (PMID 27935865)
- [N-nitroso-tris-chloroethylurea co-treated with the compound] results in decreased expression of EPYC mRNA (PMID 27935865)
- [N-nitroso-tris-chloroethylurea co-treated with the compound] results in increased expression of F10 mRNA (PMID 27935865)
- [N-nitroso-tris-chloroethylurea co-treated with the compound] results in decreased expression of FABP3 mRNA (PMID 27935865)
- the compound promotes the reaction [[Ascorbic Acid co-treated with beta-glycerophosphoric acid co-treated with Dexamethasone co-treated with INS protein] results in increased expression of FABP4 mRNA] (PMID 32473317)
- the compound promotes the reaction [[Dexamethasone co-treated with INS protein co-treated with 1-Methyl-3-isobutylxanthine] results in increased expression of FABP4 mRNA] (PMID 15273253)
- [N-nitroso-tris-chloroethylurea co-treated with the compound] results in decreased expression of FAM171B mRNA (PMID 27935865)
- [N-nitroso-tris-chloroethylurea co-treated with the compound] results in decreased expression of FAM184B mRNA (PMID 27935865)
- [N-nitroso-tris-chloroethylurea co-treated with the compound] results in decreased expression of FAM240B mRNA (PMID 27935865)
- [N-nitroso-tris-chloroethylurea co-treated with the compound] results in decreased expression of FAM47E mRNA (PMID 27935865)
- [N-nitroso-tris-chloroethylurea co-treated with the compound] results in decreased expression of FAT4 mRNA (PMID 27935865)
- [N-nitroso-tris-chloroethylurea co-treated with the compound] results in decreased expression of FBLN7 mRNA (PMID 27935865)
- [N-nitroso-tris-chloroethylurea co-treated with the compound] results in decreased expression of FBXL16 mRNA (PMID 27935865)
- [N-nitroso-tris-chloroethylurea co-treated with the compound] results in decreased expression of FBXO40 mRNA (PMID 27935865)
- [N-nitroso-tris-chloroethylurea co-treated with the compound] results in decreased expression of FBXO43 mRNA (PMID 27935865)
- [N-nitroso-tris-chloroethylurea co-treated with the compound] results in decreased expression of FGF7 mRNA (PMID 27935865)
- [N-nitroso-tris-chloroethylurea co-treated with the compound] results in decreased expression of FGL1 mRNA (PMID 27935865)
- [N-nitroso-tris-chloroethylurea co-treated with the compound] results in decreased expression of FILIP1 mRNA (PMID 27935865)
- [N-nitroso-tris-chloroethylurea co-treated with the compound] results in decreased expression of FLNC mRNA (PMID 27935865)
- [N-nitroso-tris-chloroethylurea co-treated with the compound] results in decreased expression of FNDC5 mRNA (PMID 27935865)
- [N-nitroso-tris-chloroethylurea co-treated with the compound] results in increased expression of FOSB mRNA (PMID 27935865)
- [N-nitroso-tris-chloroethylurea co-treated with the compound] results in increased expression of FOSL1 mRNA (PMID 27935865)
- [N-nitroso-tris-chloroethylurea co-treated with the compound] results in decreased expression of FOXN4 mRNA (PMID 27935865)
- [N-nitroso-tris-chloroethylurea co-treated with the compound] results in decreased expression of FRZB mRNA (PMID 27935865)
- [N-nitroso-tris-chloroethylurea co-treated with the compound] results in decreased expression of FSD2 mRNA (PMID 27935865)
- [N-nitroso-tris-chloroethylurea co-treated with the compound] results in decreased expression of FXYD1 mRNA (PMID 27935865)
- [N-nitroso-tris-chloroethylurea co-treated with the compound] results in decreased expression of GABRA3 mRNA (PMID 27935865)
- [N-nitroso-tris-chloroethylurea co-treated with the compound] results in decreased expression of GABRA4 mRNA (PMID 27935865)
- [N-nitroso-tris-chloroethylurea co-treated with the compound] results in decreased expression of GALNT16 mRNA (PMID 27935865)
- [N-nitroso-tris-chloroethylurea co-treated with the compound] results in decreased expression of GALNT17 mRNA (PMID 27935865)
- [N-nitroso-tris-chloroethylurea co-treated with the compound] results in increased expression of GALNT9 mRNA (PMID 27935865)
- [N-nitroso-tris-chloroethylurea co-treated with the compound] results in decreased expression of GBP10 mRNA (PMID 27935865)
- [N-nitroso-tris-chloroethylurea co-treated with the compound] results in increased expression of GDF15 mRNA (PMID 27935865)

Compound: Pioglitazone (MeSH D000077205)
